Organism: Pseudomonas aeruginosa PAO1
Location: Outer Membrane
General function: self proteolysis, protein secretion by the type VI secretion system, protein secretion by the type VI secretion system, pathogenesis, pathogenesis
Specific function: toxin-antitoxin pair type II binding

## Gene Ontology
Function: toxin-antitoxin pair type II binding
Process: self proteolysis; protein secretion by the type VI secretion system; protein secretion by the type VI secretion system; pathogenesis; pathogenesis

Protein: Tse5 RhsP1 (tse5, PA2684); also called rhs; rhsP1